Nonoxynol
Oryctolagus cuniculus, Comparative Toxicogenomics Database, MeSH D017137

Nonoxynol results in increased expression of mRNA:
- CXCL8, TLR4 (PMID 25818602)
